A compound

Properties:
  Formula: C14H21N
  Exact mass: 203.1674
  Mol weight: 203.3232

Name of this compound: N-(Cyclohexylmethyl)-N-methylbenzenamine
KEGG compound C15125
Also called: N-Methyl-N-phenylcyclohexanemethylamine

Cross-references:
  PubChem: 17396122
  ChEBI: 79643
  NIKKAJI: J2.793.055G
